# Amifostine
KEGG drug group DG01163

## Members
- D13187  Amifostine (JAN/INN)
- D00226  Amifostine (USP)

## Comment
- ATC code: V03AF05
